# exo-1,4-beta-D-glucosaminidase
KEGG ortholog K15855
Symbol: csxA
EC: 3.2.1.165

## Reactions catalysed
* D-Glucosamine + D-Glucosaminide <=> D-Glucosaminide + H2O (R01966)

## Pathways
* Amino sugar and nucleotide sugar metabolism (map00520)
* Metabolic pathways (map01100)

## Functional classification
* Enzymes > 3. Hydrolases > 3.2  Glycosylases > 3.2.1  Glycosidases, i.e. enzymes that hydrolyse O- and S-glycosyl compounds > 3.2.1.165  exo-1,4-beta-D-glucosaminidase

## Cross-references
* GO: 0052761

## References
* Cote N et al. Two exo-beta-D-glucosaminidases/exochitosanases from actinomycetes define a new subfamily within family 2 of glycoside hydrolases. Biochem J 394:675-86 (2006) doi:10.1042/BJ20051436
